Fabp3 (MGI:MGI:95476)
GO-CAM causal activity model. Organism: Mus musculus.

Annotated activities:
- Fabp3 acts causally upstream of or within regulation of phosphatidylcholine biosynthetic process [genetic interaction: PMID 15164767]